1-deoxy-D-xylulose 5-phosphate biosynthesis in Leptothrix cholodnii (strain ATCC 51168 / LMG 8142 / SP-6) (Leptothrix discophora (strain SP-6))

Class: Metabolic intermediate biosynthesis

Sub-pathway: 1-deoxy-D-xylulose 5-phosphate from D-glyceraldehyde 3-phosphate and pyruvate
Step 1 of 1: 1-deoxy-D-xylulose-5-phosphate synthase, gene dxs (Lcho_3373), UniProt B1Y2X5, EC 2.2.1.7
  D-glyceraldehyde 3-phosphate + pyruvate + H(+) = 1-deoxy-D-xylulose 5-phosphate + CO2 [RHEA:12605]
  Cofactors: Mg(2+), thiamine diphosphate
  Evidence for the pathway: by sequence model
